Organism: Mycolicibacterium paratuberculosis (strain ATCC BAA-968 / K-10) (Mycobacterium paratuberculosis)

Sub-pathway: D-glyceraldehyde 3-phosphate and glycerone phosphate from D-glucose
Step 2 of 4: Glucose-6-phosphate isomerase, gene pgi (MAP_0891c), UniProt Q742E4, EC 5.3.1.9
  alpha-D-glucose 6-phosphate = beta-D-fructose 6-phosphate [RHEA:11816]
  Location: Cytoplasm
  Evidence for the pathway: by sequence model

Sub-pathway: D-glyceraldehyde 3-phosphate from glycerone phosphate
Step 1 of 1: Triosephosphate isomerase, gene tpiA (MAP_1166), UniProt Q741C5, EC 5.3.1.1
  D-glyceraldehyde 3-phosphate = dihydroxyacetone phosphate [RHEA:18585]
  Location: Cytoplasm
  Evidence for the pathway: by sequence model

Sub-pathway: pyruvate from D-glyceraldehyde 3-phosphate
Step 2 of 5: Phosphoglycerate kinase, gene pgk (MAP_1165), UniProt P62416, EC 2.7.2.3
  (2R)-3-phosphoglycerate + ATP = (2R)-3-phospho-glyceroyl phosphate + ADP [RHEA:14801]
  Location: Cytoplasm
  Evidence for the pathway: by sequence model
Step 3 of 5: 2,3-bisphosphoglycerate-dependent phosphoglycerate mutase, gene gpmA (MAP_3981), UniProt Q73SU2, EC 5.4.2.11
  (2R)-2-phosphoglycerate = (2R)-3-phosphoglycerate [RHEA:15901]
  Function: Catalyzes the interconversion of 2-phosphoglycerate and 3-phosphoglycerate.
  Evidence for the pathway: by sequence model
Step 4 of 5: Enolase, gene eno (MAP_0990), UniProt Q741U7, EC 4.2.1.11
  (2R)-2-phosphoglycerate = phosphoenolpyruvate + H2O [RHEA:10164]
  Cofactors: Mg(2+)
  Location: Cytoplasm. Secreted. Cell surface
  Function: Catalyzes the reversible conversion of 2-phosphoglycerate (2-PG) into phosphoenolpyruvate (PEP). It is essential for the degradation of carbohydrates via glycolysis.
  Evidence for the pathway: by sequence model

Pathway: glycolysis (carbohydrate degradation) in Mycolicibacterium paratuberculosis (strain ATCC BAA-968 / K-10) (Mycobacterium paratuberculosis).
